Kinetic measurements of one enzymatic reaction
Streptococcus pyogenes:
  - forward direction; rate law Michaelis-Menten; recombinant; 22 °C; concentration(unknown compound) 1e-08 M, concentration(Immunoglobulin G4) 2e-06 M, kcat 0.1 s^-1, Km(Immunoglobulin G4) 1.19e-05 M, Vmax 2e-12 mol/s, Kd(Immunoglobulin G4) 3e-06 M
  - forward direction; rate law Michaelis-Menten; recombinant; 22 °C; concentration(Immunoglobulin G4) 2e-06 M, Km(Immunoglobulin G4) 1.09e-05 M, concentration(unknown compound) 1e-08 M, Vmax 2.167e-12 mol/s, kcat 0.12 s^-1, Kd(Immunoglobulin G4) 4.7e-09 M
  - forward direction; rate law Michaelis-Menten; recombinant; 22 °C; concentration(Immunoglobulin G4) 2e-06 M, Km(Immunoglobulin G4) 1.14e-05 M, concentration(unknown compound) 1e-08 M, kcat 0.12 s^-1, Vmax 2.333e-12 mol/s, Kd(Immunoglobulin G4) 4.4e-09 M

Reaction: Immunoglobulin G4 + H2O <-> Peptide (SABIO-RK)